Alpha-1-3-Branched-Arabinans (cpd37084) in ModelSEED biochemistry

formula C35H56O29R2, charge 0; SMILES *OC[C@@H]1O[C@@H](OC[C@@H]2O[C@@H](OC[C@@H]3O[C@@H](OC[C@@H]4O[C@@H](OC[C@@H]5O[C@@H](OC[C@@H]6O[C@@H](O*)[C@H](O)[C@H]6O)[C@H](O)[C@H]5O)[C@H](O)[C@H]4O)[C@H](O)[C@H]3O)[C@H](O)[C@H]2O[C@@H]2O[C@@H](CO)[C@H](O)[C@H]2O)[C@H](O)[C@H]1O

Synonyms: an alpha(1,5)-L-arabinan with alpha(1,3) branching

MetaCyc Alpha-1-3-Branched-Arabinans

Formed in:
- H2O + Branched-L-arabinans <=> alpha-L-Arabinose + Alpha-1-3-Branched-Arabinans (rxn42699)
Consumed in:
- H2O + Alpha-1-3-Branched-Arabinans <=> alpha-L-Arabinose + 1-5-L-Arabinooligosaccharides (rxn45569)